L-tryptophan biosynthesis in Brucella suis biovar 1 (strain 1330)

Class: Amino-acid biosynthesis

Sub-pathway: L-tryptophan from chorismate
Step 2 of 5: Anthranilate phosphoribosyltransferase, gene trpD (BR1140), UniProt Q8G0F5, EC 2.4.2.18
  N-(5-phospho-beta-D-ribosyl)anthranilate + diphosphate = 5-phospho-alpha-D-ribose 1-diphosphate + anthranilate [RHEA:11768]
  Cofactors: Mg(2+)
  Function: Catalyzes the transfer of the phosphoribosyl group of 5-phosphorylribose-1-pyrophosphate (PRPP) to anthranilate to yield N-(5'-phosphoribosyl)-anthranilate (PRA).
  Evidence for the pathway: by sequence model
Step 3 of 5: N-(5'-phosphoribosyl)anthranilate isomerase, gene trpF (BR2111), UniProt P67004, EC 5.3.1.24
  N-(5-phospho-beta-D-ribosyl)anthranilate = 1-(2-carboxyphenylamino)-1-deoxy-D-ribulose 5-phosphate [RHEA:21540]
  Evidence for the pathway: by sequence model
Step 4 of 5: Indole-3-glycerol phosphate synthase, gene trpC (BR1141), UniProt P66989, EC 4.1.1.48
  1-(2-carboxyphenylamino)-1-deoxy-D-ribulose 5-phosphate + H(+) = (1S,2R)-1-C-(indol-3-yl)glycerol 3-phosphate + CO2 + H2O [RHEA:23476]
  Evidence for the pathway: by sequence model
Step 5 of 5: Tryptophan synthase alpha chain, gene trpA (BR2108), UniProt Q8FXY6, EC 4.2.1.20
  (1S,2R)-1-C-(indol-3-yl)glycerol 3-phosphate + L-serine = D-glyceraldehyde 3-phosphate + L-tryptophan + H2O [RHEA:10532]
  Evidence for the pathway: by sequence model
Step 5 of 5: Tryptophan synthase beta chain, gene trpB (BR2110), UniProt Q8FXY4, EC 4.2.1.20
  (1S,2R)-1-C-(indol-3-yl)glycerol 3-phosphate + L-serine = D-glyceraldehyde 3-phosphate + L-tryptophan + H2O [RHEA:10532]
  Cofactors: pyridoxal 5'-phosphate
  Function: The beta subunit is responsible for the synthesis of L-tryptophan from indole and L-serine.
  Evidence for the pathway: by sequence model
